furaltadone (cpd30643) in ModelSEED biochemistry

formula C13H16N4O6, charge 0, mass 324.0

Formed in:
- furaltadone [inside] <=> furaltadone [outside] (rxn39144)